MNXR160076: O antigen group O:63 flippase

Reaction: Cytoplasmic O antigen group O:63 repeat unit on undecaprenyl diphosphate carrier [side 1] = Cytoplasmic O antigen group O:63 repeat unit on undecaprenyl diphosphate carrier [side 2]
Mass and charge balanced. Transport between compartments.

The same reaction in each source database:
- BiGG OA63F (O antigen group O:63 flippase): Cytoplasmic O antigen group O:63 repeat unit on undecaprenyl diphosphate carrier [periplasm] = Cytoplasmic O antigen group O:63 repeat unit on undecaprenyl diphosphate carrier [cytosol]
